Calbindin (gene CALB1, UniProt P05937, HMDBP01802, locus 8q21.3-q22.1); also called Calbindin D28, D-28K, Vitamin D-dependent calcium-binding protein, avian-type

Organism: Homo sapiens
General function: Involved in calcium ion binding
Specific function: Buffers cytosolic calcium. May stimulate a membrane Ca(2+)-ATPase and a 3',5'-cyclic nucleotide phosphodiesterase
Domains: efhand (PF00036)

Associated metabolites
Calcium

Gene Ontology
Function: ion binding; cation binding; metal ion binding; binding; calcium ion binding

References
PMID 15489334, PMID 16421571, PMID 3691519, PMID 2565876, PMID 12684061